Equation: a 1-O-alkyl-2-acetyl-sn-glycerol + an acyl-CoA = a 1-O-alkyl-2-acetyl-3-acyl-sn-glycerol + CoA
Participants:
- a 1-O-alkyl-2-acetyl-sn-glycerol [1-alkyl-2-acetyl-sn-glycerol]: CHEBI:16291; formula C5H9O4R, charge 0; SMILES *OC[C@H](CO)OC(C)=O
- an acyl-CoA [acyl-CoA(4−)]: CHEBI:58342; formula C22H31N7O17P3SR, charge -4; SMILES [1*]C(=O)SCCNC(=O)CCNC(=O)[C@H](O)C(C)(C)COP(=O)([O-])OP(=O)([O-])OC[C@H]1O[C@@H](n2cnc3c(N)ncnc32)[C@H](O)[C@@H]1OP(=O)([O-])[O-]
- a 1-O-alkyl-2-acetyl-3-acyl-sn-glycerol [1-alkyl-2-acetyl-3-acyl-sn-glycerol]: CHEBI:17473; formula C6H8O5R2, charge 0; SMILES *OC[C@H](COC(*)=O)OC(C)=O
- CoA [coenzyme A(4−)]: CHEBI:57287; formula C21H32N7O16P3S, charge -4; SMILES CC(C)(COP(=O)([O-])OP(=O)([O-])OC[C@H]1O[C@@H](n2cnc3c(N)ncnc32)[C@H](O)[C@@H]1OP(=O)([O-])[O-])[C@@H](O)C(=O)NCCC(=O)NCCS
Reaction SMILES (left to right): *OC[C@H](CO)OC(C)=O.[1*]C(=O)SCCNC(=O)CCNC(=O)[C@H](O)C(C)(C)COP(=O)([O-])OP(=O)([O-])OC[C@H]1O[C@@H](N2C=NC3=C2N=CN=C3N)[C@H](O)[C@@H]1OP(=O)([O-])[O-]>>*OC[C@H](COC(*)=O)OC(C)=O.CC(C)(COP(=O)([O-])OP(=O)([O-])OC[C@H]1O[C@@H](N2C=NC3=C2N=CN=C3N)[C@H](O)[C@@H]1OP(=O)([O-])[O-])[C@@H](O)C(=O)NCCC(=O)NCCS
Status: approved, chemically balanced.

Literature: PMID:3422635

Enzyme classification: EC 2.3.1.125, 1-alkyl-2-acetylglycerol O-acyltransferase
Gene Ontology function: GO:0047167 1-alkyl-2-acetylglycerol O-acyltransferase activity
Cross-references: MetaCyc 2.3.1.125-RXN; KEGG R04363
Rhea entry RHEA:21996.
